# 4-Nitroestrone
KEGG compound C15362
Also called: 3-Hydroxy-4-nitroestra-1,3,5(10)-trien-17-one

## Properties
* Formula: C18H21NO4
* Exact mass: 315.1471
* Mol weight: 315.36

## Cross-references
* PubChem: 17396359
* ChEBI: 79864
* J-GLOBAL: J456.532K
